Reaction: 2-Oxoglutarate + Ammonia <=> 4-Oxoglutaramate + H2O
KEGG reaction R00270

## Equation
2-Oxoglutarate + Ammonia <=> 4-Oxoglutaramate + H2O

## Compounds
* H2O (C00001, H2O)
* Ammonia (C00014, NH3)
* 2-Oxoglutarate (C00026, C5H6O5)
* 4-Oxoglutaramate (C05572, C5H7NO4)

## Substrate-product pairs
* 2-Oxoglutarate / 4-Oxoglutaramate (RC01232)

## Pathways
* Histidine metabolism (map00340)

## Comment
* non-enzymatic hydrolysis
